pak4 (ZFIN:ZDB-GENE-040704-69)
GO-CAM causal activity model. Organism: Danio rerio.

Annotated activities:
- pak4 acts causally upstream of or within embryonic morphogenesis [PMID 23032194]
- pak4 acts causally upstream of or within myeloid leukocyte differentiation [PMID 23032194]